A KEGG ortholog group

## Functional classification
- KEGG Orthology (KO) > Brite Hierarchies > Protein families: metabolism > Protein phosphatases and associated proteins
- Enzymes > 3. Hydrolases > 3.1  Acting on ester bonds > 3.1.3  Phosphoric-monoester hydrolases > 3.1.3.16  protein-serine/threonine phosphatase
- Protein phosphatases and associated proteins > Protein serine/threonine phosphatases > Phosphoprotein phosphatases (PPPs) > Calcineurin (PPP3/ PP2B) > Catalytic subunits

This ortholog is serine/threonine-protein phosphatase CPPED1.
KEGG ortholog K21814
Symbol: CPPED1
EC: 3.1.3.16

## Genes in model organisms
- Homo sapiens (human): CPPED1
- Mus musculus (house mouse): Cpped1
- Rattus norvegicus (rat): Cpped1
- Danio rerio (zebrafish): cpped1

## References
- Vaittinen M et al. Downregulation of CPPED1 expression improves glucose metabolism in vitro in adipocytes. Diabetes 62:3747-50 (2013) doi:10.2337/db13-0830
